Relations of Homo sapiens ZNF793-AS1 in Comparative Toxicogenomics Database, through Pathway Commons

ZNF793-AS1 is affected by benzo[a]pyrene [PMID 32234424].